Class: enzyme

Members:
1. G protein subunit alpha q: GNAQ (G protein subunit alpha q)

Target family: G-alpha family G(q) subfamily